Type 17 helper T cells
Organism: Homo sapiens
Source: CellTypist, cell subtype

Members (9):
ANXA1, CCR6, CEBPD, GPIHBP1, IL7R, KLRB1, S100A4, ZBTB16, ZNF683